EC 2.6.1.111: 3-aminobutanoyl-CoA transaminase (BRENDA)
Synonyms: 3-aminobutyryl-CoA aminotransferase, acyl-CoA beta-transaminase, KAT

Protein:
- kat (B0VH76); Candidatus Cloacimonas acidaminovorans, Candidatus Cloacimonas acidaminovorans Evry [Perret 2011]

Natural substrates and products:
- (3S)-3-aminobutanoyl-CoA + 2-oxoglutarate -> acetoacetyl-CoA + L-glutamate; Candidatus Cloacimonas acidaminovorans, Candidatus Cloacimonas acidaminovorans Evry [Perret 2011]
- (3S)-3-aminobutanoyl-CoA + pyruvate -> acetoacetyl-CoA + L-alanine; Candidatus Cloacimonas acidaminovorans, Candidatus Cloacimonas acidaminovorans Evry [Perret 2011]

Substrates and products:
- S-[2-(acetylamino)ethyl] 3-amino-3-phenylpropanethioate + 2-oxoglutarate -> S-[2-(acetylamino)ethyl] 3-oxo-3-phenylpropanethioate + L-glutamate (i.e. beta-phenylalanine-S-(N-acetylcysteamine), N-acetylcysteamine can serve as a CoA mimic for Kat); Candidatus Cloacimonas acidaminovorans, Candidatus Cloacimonas acidaminovorans Evry [Perret 2011]
- S-[2-(acetylamino)ethyl] 3-amino-5-methylhexanethioate + 2-oxoglutarate -> S-[2-(acetylamino)ethyl] 3-oxo-5-methylhexanethioate + L-glutamate (i.e. beta-homoleucine-S-(N-acetylcysteamine), N-acetylcysteamine can serve as a CoA mimic for Kat); Candidatus Cloacimonas acidaminovorans, Candidatus Cloacimonas acidaminovorans Evry [Perret 2011]
- S-[2-(acetylamino)ethyl] 3-aminobutanethioate + 2-oxoglutarate -> S-[2-(acetylamino)ethyl] 3-oxobutanethioate + L-glutamate (i.e. 3-aminobutanoyl-S-(N-acetylcysteamine), N-acetylcysteamine can serve as a CoA mimic for Kat); Candidatus Cloacimonas acidaminovorans, Candidatus Cloacimonas acidaminovorans Evry [Perret 2011]

Cofactors:
- pyridoxal 5'-phosphate; Candidatus Cloacimonas acidaminovorans [Perret 2011]

KM:
- 0.0043 mM for (3S)-3-aminobutanoyl-CoA (pH 8.1, 28°C); Candidatus Cloacimonas acidaminovorans [Perret 2011]
- 2.9 mM for 2-oxoglutarate (pH 8.1, 28°C); Candidatus Cloacimonas acidaminovorans [Perret 2011]
- 20.1 mM for pyruvate (pH 8.1, 28°C); Candidatus Cloacimonas acidaminovorans [Perret 2011]

kcat:
- 0.4 s-1 for pyruvate (pH 8.1, 28°C); Candidatus Cloacimonas acidaminovorans [Perret 2011]
- 1.8 s-1 for (3S)-3-aminobutanoyl-CoA (pH 8.1, 28°C); Candidatus Cloacimonas acidaminovorans [Perret 2011]
- 1.8 s-1 for 2-oxoglutarate (pH 8.1, 28°C); Candidatus Cloacimonas acidaminovorans [Perret 2011]

kcat/KM:
- 0.02 mM-1 s-1 for pyruvate (pH 8.1, 28°C); Candidatus Cloacimonas acidaminovorans [Perret 2011]
- 0.62 mM-1 s-1 for 2-oxoglutarate (pH 8.1, 28°C); Candidatus Cloacimonas acidaminovorans [Perret 2011]
- 420 mM-1 s-1 for (3S)-3-aminobutanoyl-CoA (pH 8.1, 28°C); Candidatus Cloacimonas acidaminovorans [Perret 2011]

Function:
- physiological function (gene product Kat may participate in an alternative pathway of lysine fermentation); Candidatus Cloacimonas acidaminovorans [Perret 2011]

Subunits:
- dimer (2 * 46481, calculated); Candidatus Cloacimonas acidaminovorans [Perret 2011]

Molecular weight:
- 93000 Da (gel fitlration); Candidatus Cloacimonas acidaminovorans [Perret 2011]

pH optimum:
- 8; Candidatus Cloacimonas acidaminovorans [Perret 2011]

pH range:
- 10 (20% of maximum activity); Candidatus Cloacimonas acidaminovorans [Perret 2011]
- 7 (inactive below); Candidatus Cloacimonas acidaminovorans [Perret 2011]
- 7.5-8.5 (narrow); Candidatus Cloacimonas acidaminovorans [Perret 2011]

Temperature optimum:
- 30 °C; Candidatus Cloacimonas acidaminovorans [Perret 2011]

Temperature range:
- 33 °C (complete loss of activity above); Candidatus Cloacimonas acidaminovorans [Perret 2011]

Names used:
- 3-aminobutyryl-CoA aminotransferase; Candidatus Cloacimonas acidaminovorans [Perret 2011]
- acyl-CoA beta-transaminase; Candidatus Cloacimonas acidaminovorans [Perret 2011]
- KAT; Candidatus Cloacimonas acidaminovorans [Perret 2011]

References:
[Perret 2011] Perret, A.; Lechaplais, C.; Tricot, S.; Perchat, N.; Vergne, C.; Pelle, C.; Bastard, K.; Kreimeyer, A.; Vallenet, D.; Zaparucha, A.; Weissenbach, J.; Salanoubat, M. A novel acyl-CoA beta-transaminase characterized from a metagenome (2011), PLoS ONE, 6, e22918.